negative modulator of initiation of replication
KEGG ortholog K03645
Symbol: seqA

Functional classification
- KEGG Orthology (KO) > Brite Hierarchies > Protein families: genetic information processing > DNA replication proteins
- KEGG Orthology (KO) > Brite Hierarchies > Protein families: genetic information processing > Chromosome and associated proteins
- DNA replication proteins > Prokaryotic type > DNA Replication Termination Factors > Prevention of re-replication factors
- Chromosome and associated proteins > Prokaryotic type > Chromosome partitioning proteins > Other chromosome partitioning proteins

Genes in model organisms
- Escherichia coli K-12 MG1655: seqA

Cross-references
- COG: COG3057

References
- Skarstad K et al. The Escherichia coli SeqA protein binds specifically and co-operatively to two sites in hemimethylated and fully methylated oriC. Mol Microbiol 36:1319-26 (2000) doi:10.1046/j.1365-2958.2000.01943.x
